MNXR148278: limonin-D-ring-lactone hydrolase

Reaction: 2 H(+) (MNXM1) + limonoate (MNXM4034) = limonin (MNXM732269) + 2 H2O (WATER)
Mass and charge balanced.
Compounds:
- H(+) (MNXM1; mnx:PROTON), H, charge 1, SMILES [H+]
- limonoate (MNXM4034; chebi:57763), C26H32O10, charge -2, SMILES CC1(C)O[C@@H](CC(=O)[O-])[C@]2(CO)[C@H]3CC[C@@](C)([C@@H](O)C4=COC=C4)[C@@]4(O[C@@H]4C(=O)[O-])[C@]3(C)C(=O)C[C@@H]12
- limonin (MNXM732269; chebi:16226), C26H30O8, charge 0, SMILES CC1(C)O[C@H]2CC(=O)OC[C@]23[C@H]2CC[C@@]4(C)[C@H](C5=COC=C5)OC(=O)[C@H]5O[C@]54[C@]2(C)C(=O)C[C@@H]13
- H2O (WATER; mnx:WATER), H2O, charge 0, SMILES [H]O[H]
EC numbers: 3.1.1.36 (limonin-D-ring-lactonase)

The same reaction in each source database:
- MetaCyc LIMONIN-D-RING-LACTONASE-RXN: limonin + 2 H2O => 2 H+ + limonoate
- Rhea 10896: limonin + 2 H2O = limonoate + 2 H(+)
- ModelSEED rxn02588 (limonin-D-ring-lactone hydrolase; LIMONIN-D-RING-LACTONASE-RXN.c; Limonoate-D-ring-lactone lactonohydrolase; limonin lactone hydrolase; limonin-D-ring-lactonase; limonoate-D-ring-lactone lactonohydrolase): 2 H2O + Evodin = 2 H+ + Limonoate
